One subsystem of Bordbar2011_TissueSpecific-Adipocyte_MetabolicNetwork (BioModels MODEL1111070000), a genome-scale metabolic model of Homo sapiens: 11 reactions and 21 genes.

- ATP + H2O => ADP + H+ + Phosphate in the cytoplasm. ATP maintenance requirment (EC 3.6.1.15, 3.6.1.3, 3.6.1.5), no gene assigned.
- ATP [cytoplasm] + H2O [cytoplasm] => H+ [blood] + ADP [cytoplasm] + Phosphate [cytoplasm]. ATPase, cytosolic, no gene assigned.
- 2 Hydrogen peroxide => 2 H2O + O2 in the cytoplasm. catalase (EC 1.11.1.21, 1.11.1.6), no gene assigned.
- 2 Hydrogen peroxide => 2 H2O + O2 in the mitochondrion. catalase, mitochondrial (EC 1.11.1.21, 1.11.1.6), no gene assigned.
- 2 Hydrogen peroxide => 2 H2O + O2 in the peroxisome. catalase (EC 1.11.1.21, 1.11.1.6), encoded by NM_001752.2.
- CO2 + H2O <=> H+ + Bicarbonate in the cytoplasm. carbonate dehydratase (HCO3 equilibration reaction) (EC 4.2.1.1), encoded by NM_005181.2 or NM_001216.1 or NM_005182.2 or NM_001014435.1 or NM_012113.1 or NM_000067.1 or NM_000717.2 or NM_001738.1 or NM_198584.1 or NM_206925.1 or NM_001218.3.
- H2O + Diphosphate => H+ + 2 Phosphate in the cytoplasm. inorganic diphosphatase (EC 3.6.1.1), encoded by NM_021129.3.
- H2O + Inorganic triphosphate => H+ + Phosphate + Diphosphate in the cytoplasm. inorganic triphosphatase (EC 3.6.1.25), no gene assigned.
- H2O + Diphosphate => H+ + 2 Phosphate in the endoplasmic_reticulum. inorganic diphosphatase, endoplasmic reticulum (EC 3.6.1.1), encoded by NM_000151.1 or NM_021176.1 or NM_138387.2 or NM_001081686.1.
- 2 H+ + 2 Superoxide => Hydrogen peroxide + O2 in the cytoplasm. superoxide dismutase, encoded by NM_000454.4.
- 2 H+ + 2 Superoxide => Hydrogen peroxide + O2 in the mitochondrion. superoxide dismutase, mitochondrial, encoded by NM_001024465.1 or NM_001024466.1 or NM_000636.2.

Subsystem: Other